Vinyl Compounds
Rattus norvegicus, Comparative Toxicogenomics Database, MeSH D014753

Vinyl Compounds analog results in increased expression of mRNA:
- Cyp1a1 (PMID 21621526)

Interactions in context:
- [alpha-naphthoflavone results in decreased activity of CYP1A1 protein] inhibits the reaction [Vinyl Compounds analog results in decreased susceptibility to sodium arsenite] (PMID 21621526)
- Vinyl Compounds analog promotes the reaction [sodium arsenite results in increased expression of CYP1A1 mRNA] (PMID 21621526)
- [Vinyl Compounds analog results in increased expression of CYP1A1 mRNA] which results in decreased susceptibility to sodium arsenite (PMID 21621526)
- Vinyl Compounds analog promotes the reaction [sodium arsenite results in increased expression of GSTP1 mRNA] (PMID 21621526)
- Vinyl Compounds analog promotes the reaction [sodium arsenite results in increased expression of HMOX1 mRNA] (PMID 21621526)
- Vinyl Compounds analog inhibits the reaction [sodium arsenite results in increased phosphorylation of MAPK8 protein] (PMID 21621526)
- Vinyl Compounds analog inhibits the reaction [sodium arsenite results in increased phosphorylation of MAPK9 protein] (PMID 21621526)
